Operon: gpmA
Organism: Escherichia coli K-12 MG1655
Source: RegulonDB 14.5
Location: 786843-787595, reverse strand
Promoter sequences: the transcription start is the capital letter

Genes in order:
1. gpmA (b0755): 2,3-bisphosphoglycerate-dependent phosphoglycerate mutase

Transcription units:
- gpmA, from promoter gpmAp2 (sigma70), start -75 from gpmA, sequence tgcaactcaatattcacaacaaccttacactgcgccactattttcgctatggttatgcgtAagcattgctgttgcttcgtc. Unrated evidence.
- gpmA, from promoter gpmAp (sigma70), start -37 from gpmA, sequence tattttcgctatggttatgcgtaagcattgctgttgcttcgtcgcggcaatataatgagaAttattatcattaaaagatga; repressed by [2Fe-2S] cluster, FnrS. Unrated evidence.
- gpmA, from promoter gpmAp3 (sigma38), start -75 from gpmA, sequence tgcaactcaatattcacaacaaccttacactgcgccactattttcgctatggttatgcgtAagcattgctgttgcttcgtc. Unrated evidence.
- gpmA, from promoter gpmAp4 (sigma38), start -37 from gpmA, sequence tattttcgctatggttatgcgtaagcattgctgttgcttcgtcgcggcaatataatgagaAttattatcattaaaagatga; repressed by [2Fe-2S] cluster, FnrS. Unrated evidence.
